Mitochondrial pathway: Metals and cofactors
Species: Mus musculus
Database: MitoCarta3.0 (Rath et al. 2021, PMID:33174596)
Parent terms: is a Metabolism
Child terms with annotated genes: Heme-containing proteins (12); Fe-S cluster biosynthesis (23); Fe-S-containing proteins (31); Coenzyme Q metabolism (13); Copper metabolism (7); Heme synthesis and processing (16); Carnitine synthesis and transport (6); Carnitine shuttle (5); Coenzyme A metabolism (5); Molybdenum cofactor synthesis and proteins (5); NAD biosynthesis and metabolism (13); Tetrahydrobiopterin synthesis (3); Iron homeostasis (5)

Heme-containing proteins (12):
Cyb5b, Cyc1, Cycs, Cyp11a1, Cyp11b2, Cyp24a1, Cyp27a1, Cyp27b1, mt-Co1, mt-Cytb, Sdhc, Sdhd

Fe-S cluster biosynthesis (23):
- Grpel1 (GrpE-like 1, mitochondrial)
- Cisd3 (CDGSH iron sulfur domain 3)
- Iba57 (IBA57 iron-sulfur cluster assembly factor)
- Hscb (HscB iron-sulfur cluster co-chaperone)
- Glrx5 (glutaredoxin 5)
- Fdxr (ferredoxin reductase)
- Abcb7 (ATP-binding cassette, sub-family B member 7)
- Grpel2 (GrpE-like 2, mitochondrial)
- Fdx1 (ferredoxin 1)
- Nfu1 (NFU1 iron-sulfur cluster scaffold)
- Isca1 (iron-sulfur cluster assembly 1)
- Bola3 (bolA family member 3)
- Bola1 (bolA family member 1)
- Isca2 (iron-sulfur cluster assembly 2)
- Fdx2 (ferredoxin 2)
- Fxn (frataxin)
- Iscu (iron-sulfur cluster assembly enzyme)
- Nubpl (nucleotide binding protein-like)
- Hspa9 (heat shock protein family A (Hsp70) member 9)
- Nfs1 (nitrogen fixation gene 1 (S. cerevisiae))
- Lyrm4 (LYR motif containing 4)
- Cisd1 (CDGSH iron sulfur domain 1)
- Ndufab1 (NADH:ubiquinone oxidoreductase subunit AB1)

Fe-S-containing proteins (31):
Abat, Aco2, Aifm3, Bola1, Bola3, Cisd1, Cisd3, Dna2, Etfdh, Fdx1, Fdx2, Fech, Glrx2, Glrx5, Isca1, Isca2, Iscu, Lias, Ndufs1, Ndufs2, Ndufs7, Ndufs8, Ndufv1, Ndufv2, Nfs1,
Nfu1, Nthl1, Nubpl, Rsad1, Sdhb, Uqcrfs1

Coenzyme Q metabolism (13):
Coq10a, Coq10b, Coq2, Coq3, Coq4, Coq5, Coq6, Coq7, Coq8a, Coq8b, Coq9, Pdss1, Pdss2

Copper metabolism (7):
Chchd7 Cox11 Cox17 Cox19 Sco1 Sco2 Slc25a3

Heme synthesis and processing (16):
Alas2, Fdx1, Fdxr, Hccs, Cox10, Abcb10, Cox15, Fdx2, Cpox, Fech, Abcb7, Fabp1, Ppox, Slc25a38, Alas1, Abcb6

Carnitine synthesis and transport (6):
- Cpt1a (carnitine palmitoyltransferase 1a, liver)
- Cpt1b (carnitine palmitoyltransferase 1b, muscle)
- Cpt1c (carnitine palmitoyltransferase 1c)
- Cpt2 (carnitine palmitoyltransferase 2)
- Slc25a20 (solute carrier family 25 (mitochondrial carnitine/acylcarnitine translocase), member 20)
- Tmlhe (trimethyllysine hydroxylase, epsilon)

Carnitine shuttle (5):
Cpt1c Cpt1b Cpt2 Cpt1a Slc25a20

Coenzyme A metabolism (5):
- Coasy (Coenzyme A synthase)
- Nudt19 (nudix hydrolase 19)
- Nudt8 (nudix hydrolase 8)
- Pank2 (pantothenate kinase 2)
- Slc25a42 (solute carrier family 25, member 42)

Molybdenum cofactor synthesis and proteins (5):
Mocs1, Mtarc2, Abcb7, Mtarc1, Suox

NAD biosynthesis and metabolism (13):
Nadk2, Sirt4, Nudt13, Sirt5, Noct, Naxe, Kyat3, Naxd, Nnt, Sirt3, Kmo, Slc25a51, Nmnat3

Tetrahydrobiopterin synthesis (3):
Pcbd2, Spr, Qdpr

Iron homeostasis (5):
- Ftmt (ferritin mitochondrial)
- Slc25a37 (solute carrier family 25, member 37)
- Mims2 (mitochondrial inner membrane scaffold 2)
- Fth1 (ferritin heavy polypeptide 1)
- Slc25a28 (solute carrier family 25, member 28)
